Pathway figure: Indoleamine 2,3 Dioxygenase 1—The Potential Link between the Innate Immunity and the Ischemia-Reperfusion-Induced Acute Kidney Injury?
Paper: Indoleamine 2,3 Dioxygenase 1—The Potential Link between the Innate Immunity and the Ischemia-Reperfusion-Induced Acute Kidney Injury?. Anna Krupa, et al. Int J Mol Sci. 2022 Jun;23(11):6176. PMC9181334, F2
Text mining of the figure suggests these Homo sapiens genes: HIF1A, TNF, IDO1

Caption: The role of indoleamine 2,3 dioxygenase 1 (IDO1) in RTEC death during IRI-induced AKI. The hypoxic conditions and proinflammatory cytokines released into the intrarenal environment, following the ischemic phase of IRI, induce IDO1 expression and KYN synthesis with simultaneous depletion of TRP in RTECs. The reduction of TRP in the microenvironment results in activation of GCN2K and apoptosis-mediated death of RTECs. After reoxygenation, IDO1-dependent activation of the kynurenine pathway in addition to the production of KYN and KYNA activates AhR, which triggers ROS generation, leading to AhR-mediated ferroptosis of RTECs. Abbreviations: RTECs—renal tubular epithelial cells; IRI—ischemia-reperfusion injury; TNF-α—tumour necrosis factor alpha; IFN-γ—interferon gamma; HIF-1α—hypoxia-inducible factor-1alpha; TRP—tryptophan; KYN—kynurenine; KYNA—kynurenic acid; GCN2K—general control nonderepressible 2 kinase; ROS—reactive oxygen species; AhR—aryl hydrocarbon receptor.
